Organism: Shewanella putrefaciens CN-32
Source: RegPrecise 3
Regulator type: Transcription factor
Regulation mode: repressor
Size: 7 genes in 3 operons
Method: comparative genomics reconstruction; positions are relative to the first gene's start codon

Regulated operons:
- omp_nag-hex. Site: CATGACAGCGTTGTCATT at -75 (score 6.2). Genes: omp_nag (Sputcn32_1074): N-acetylglucosamine-regulated TonB-dependent outer membrane receptor; hex (Sputcn32_1075): Beta-hexosaminidase (EC 3.2.1.52).
- nagP. Site: AATGACAGCGTTGTCTTT at -179 (score 6.1). Genes: nagP (Sputcn32_1080): N-acetylglucosamine transporter, NagP.
- nagK-nagB2-nagA-nagX. Site: AATGACAACGCTGTCATC at -90 (score 6.4). Genes: nagK (Sputcn32_1076): N-acetylglucosamine kinase of eukaryotic type (EC 2.7.1.59); nagB2 (Sputcn32_1077): Glucosamine-6-phosphate deaminase [isomerizing], alternative (EC 3.5.99.6); nagA (Sputcn32_1078): N-acetylglucosamine-6-phosphate deacetylase (EC 3.5.1.25); nagX (Sputcn32_1079): N-acetylglucosamine related transporter, NagX.

Regulon: NagR regulon
Biological process: N-acetylglucosamine utilization
Effector: N-acetylglucosamine
Regulator family: LacI
Regulator locus tag: Sputcn32_1073
Regulog: NagR - Shewanellaceae
